MAPKAPK2 (MAPK activated protein kinase 2)
Homo sapiens, PhosphoSitePlus kinase-substrate dataset

Notation: residue and position, then seven residues on each side, with modifiable residues in lower case

Substrates (49):
- AATF (apoptosis antagonizing transcription factor): T366 FTVYRNRtLQkWHDK in AATF-Che1 (in vivo and in vitro)
- AGO2 (argonaute RISC catalytic component 2): S387 SkLMRsAsFNtDPyV in ArgoL2 (in vivo and in vitro)
- AKT1 (AKT serine/threonine kinase 1): S473 RPHFPQFsysAsGtA in Pkinase_C (in vitro)
- ALOX5 (arachidonate 5-lipoxygenase): S272 CsLERQLsLEQEVQQ in Lipoxygenase (in vitro)
- ARPC5 (actin related protein 2/3 complex subunit 5): S77 AVKDrAGsIVLKVLI in P16-Arc (in vitro)
- BAG2 (BAG cochaperone 2): S20 GRFCRSSsMADRSSR (in vivo and in vitro)
- BCL2L1 (BCL2 like 1): S62 PSWHLADsPAVNGAT (in vitro)
- BECN1 (beclin 1): S90 IPPARMMstEsANsF (in vivo and in vitro)
- CDC25B (cell division cycle 25B): S169 VLRNItNsQAPDGRR in M-inducer_phosp (in vitro); S323 QRLFRsPsMPCsVIR in M-inducer_phosp (in vitro); S375 ARVLRsksLCHDEIE in M-inducer_phosp (in vitro); S353 VQNkRRRsVtPPEEQ in M-inducer_phosp (in vitro)
- CDC25C (cell division cycle 25C): S216 sGLyRsPsMPENLNR in M-inducer_phosp (in vitro)
- CEP131 (centrosomal protein 131): S47 kPIVRsVsVVTGsEQ (in vitro); S78 NNLRRsNsttQVSQP (in vitro)
- COPS5 (COP9 signalosome subunit 5): S177 IDPTRTIsAGkVNLG (in vivo and in vitro)
- CREB1 (cAMP responsive element binding protein 1): S119 EILsRRPsyRkILND in pKID (in vivo and in vitro)
- DAZL (deleted in azoospermia like): S65 SFFARYGsVkEVKII in RRM_1 (in vitro)
- DDX5 (DEAD-box helicase 5): S198 CRACRLkstCIyGGA in DEAD (in vivo and in vitro)
- EEF2K (eukaryotic elongation factor 2 kinase): S377 PPLLRPLsENsGDEN (in vivo)
- GJA1 (gap junction protein alpha 1): S255 HAtsGALsPAkDCGs (in vitro); S279 sSPtAPLsPMsPPGy (in vitro); S282 tAPLsPMsPPGykLV (in vitro)
- HNRNPA0 (heterogeneous nuclear ribonucleoprotein A0): S84 VELkRAVsREDsARP (in vivo)
- HSF1 (heat shock transcription factor 1): S121 NIkRkVtsVSTLksE (in vitro)
- HSPA1L (heat shock protein family A (Hsp70) member 1 like): S241 DFDNRLVsHFVEEFK in HSP70 (in vivo, mouse kinase); S241 DFDNRLVsHFVEEFK in HSP70 (in vitro)
- HSPB1 (heat shock protein family B (small) member 1): S78 PAysRALsRQLssGV (in vivo and in vitro); S15 FsLLrGPsWDPFrDW (in vivo and in vitro); S82 RALsRQLssGVsEIr (in vivo and in vitro)
- KRT18 (keratin 18): S53 IsVsrstsFrGGMGs (in vitro)
- KRT20 (keratin 20): S13 RSFHRsLsSSLQAPV (in vitro)
- LIMK1 (LIM domain kinase 1): S323 KDLGrSEsLRVVCRP (in vivo and in vitro)
- LSP1 (lymphocyte specific protein 1): S252 PKLARQAsIELPsMA in Caldesmon (in vitro)
- MAPKAPK2 (MAPK activated protein kinase 2): T338 VPQtPLHtsRVLKED (in vivo)
- MDM2 (MDM2 proto-oncogene): S166 SsRRRAIsEtEENsD (in vivo, mouse kinase); S157 SHLVSRPstSsRRRA (in vitro); S166 SsRRRAIsEtEENsD (in vitro)
- MRTFA (myocardin related transcription factor A): S333 CGLARQNstsLtGKP (in vivo and in vitro); S312 tPPVRsLstTNSsSS (in vivo and in vitro)
- NELFE (negative elongation factor complex member E): S51 GGVkRsLsEQPVMDt (in vitro); S251 GPFRRsDsFPERRAP (in vitro); S115 QPFQRsIsADDDLQE (in vitro)
- PARN (poly(A)-specific ribonuclease): S557 NHyYRNNsFTAPsTV (in vivo and in vitro)
- PDE4D (phosphodiesterase 4D): S133 sFLYRSDsDYDLSPk (in vitro)
- PFKFB3 (6-phosphofructo-2-kinase/fructose-2,6-biphosphatase 3): S461 NPLMRRNsVtPLAsP (in vivo and in vitro)
- PIAS1 (protein inhibitor of activated STAT 1): S522 DTSYINTsLIQDYRH (in vivo and in vitro)
- PLK1 (polo like kinase 1): S326 LTIPPRFsIAPssLD (in vivo and in vitro); S383 DMLQQLHsVNAskPS (in vitro)
- POU5F1 (POU class 5 homeobox 1): S93 PQGGLEtsQPEGEAG (in vivo); S111 EsNsDGAsPEPCtVt (in vivo and in vitro)
- RBM7 (RNA binding motif protein 7): S204 QrkVrMNsyPYLADr (in vivo and in vitro); S136 QIIQRsFssPENFQr (in vivo and in vitro)
- RCSD1 (RCSD domain containing 1): S179 RRFRRsQsDCGELGD in CAP-ZIP_m (in vitro); S244 PPLRRsPsRTEKQEE in RCSD (in vitro)
- RIPK1 (receptor interacting serine/threonine kinase 1): S320 AVVkRMQsLQLdCVA (in vivo and in vitro)
- RTN4 (reticulon 4): S107 VAPERQPsWDPSPVS (in vivo and in vitro)
- SRF (serum response factor): S103 RGLKRsLsEMEIGMV (in vivo and in vitro)
- TAB3 (TGF-beta activated kinase 1 (MAP3K7) binding protein 3): S506 HKYQRsSsSGSDDyA (in vivo)
- TH (tyrosine hydroxylase): S44 RFIGRRQsLIEDARK in TOH_N (in vitro); S19 KGFRRAVsELDAKQA in TOH_N (in vitro); S67 RFIGRRQsLIEDARK in TOH_N (in vitro); S71 RFIGRRQsLIEDARK in TOH_N (in vitro); S404 GELLHCLsEEPEIRA in Biopterin_H (in vitro); S40 RFIGRRQsLIEDARK in TOH_N (in vitro)
- TP53 (tumor protein p53): S20 PLsQEtFsDLWkLLP in P53_TAD (in vitro)
- TRIM28 (tripartite motif containing 28): S473 sGVkRsRsGEGEVsG (in vivo and in vitro)
- TRIM29 (tripartite motif containing 29): S550 GyPsLMRsQsPkAQP (in vitro); S552 PsLMRsQsPkAQPQT (in vitro)
- TSC2 (TSC complex subunit 2): S1254 TALyksLsVPAASTA (in vivo and in vitro)
- WNK4 (WNK lysine deficient protein kinase 4): S575 PFLFRHAsYSSTTSD (in vitro)
- YWHAZ (tyrosine 3-monooxygenase/tryptophan 5-monooxygenase activation protein zeta): S58 VVGARRssWRVVssI in 14-3-3 (in vitro)
- ZFP36L1 (ZFP36 like 1 zinc finger CCCH-type): S92 RFRDRsFsEGGERLL in Tis11B_N (in vivo and in vitro); S203 PRLQHsFsFAGFPSA (in vivo and in vitro); S54 GGFPRRHsVtLPSSk in Tis11B_N (in vivo and in vitro)
